Gluconeogenesis in Lactobacillus delbrueckii subsp. lactis

Class: Carbohydrate biosynthesis

Member: Triosephosphate isomerase, gene tpiA, UniProt Q93GB7, EC 5.3.1.1
  D-glyceraldehyde 3-phosphate = dihydroxyacetone phosphate [RHEA:18585]
  Location: Cytoplasm
  Function: Seems to be capable of enhancing bacteriocin synthesis.
  Function: Involved in the gluconeogenesis. Catalyzes stereospecifically the conversion of dihydroxyacetone phosphate (DHAP) to D-glyceraldehyde-3-phosphate (G3P).
  Evidence for the pathway: by sequence model
